Pathway figure: Determination of SA-regulated genes downstream of a n-butanol-sensitive pathway
Paper: Phospholipase D Activation Is an Early Component of the Salicylic Acid Signaling Pathway in Arabidopsis Cell Suspensions. Ondřej Krinke, et al. Plant Physiol. 2009 May;150(1):424-436. PMC2675726, Figure 4

Caption: Determination of SA-regulated genes downstream of a n-butanol-sensitive pathway. Among the 4,022 genes that showed differential gene expression in one of the five tested comparisons, 214 showed transcript level changes both in the SA versus water comparison and in the same direction in the SANB versus SATB comparison as in the SANB versus SA comparison. For these genes the transcript levels did not change in the same direction in the NB versus TB comparison as in the SANB versus SATB comparison. Hence these genes are probably SA regulated via the PLD pathway. Of these genes, 147 were up-regulated and 67 were down-regulated by SA treatment. Ninety-seven genes out of the 214 showed a positive action of PLD on their SA response.
